Organism: Comamonadaceae
Source: RegPrecise 3
Regulator type: Transcription factor
Regulation mode: repressor
Genomes: Polaromonas sp. JS666 (27 genes); Rhodoferax ferrireducens DSM 15236 (8 genes); Verminephrobacter eiseniae EF01-2 (10 genes); Acidovorax avenae subsp. citrulli AAC00-1 (11 genes); Delftia acidovorans SPH-1 (13 genes); Comamonas testosteroni KF-1 (8 genes); Variovorax paradoxus S110 (13 genes)
Most common sites: ATACCTGTATAGACAGCGCA, TTACCTGTATATACAGGTTG, CAACTTGTATATACAGGACT, CAAGTTGTATAGACAACTAC, GTAGTTGTCTATACAACTTG, CAACTTGTATATACAAGCGA

Regulated gene orthologs, most conserved first:
- hutC (Histidine utilization repressor, GntR family): 7 of 7 genomes (Bpro_1044, Rfer_4157, Veis_3644, Aave_2966, Daci_0148, CtesDRAFT_4038, Vapar_0157)
- hisX (Putative histidine ABC transporter, periplasmic substrate-binding protein): 6 of 7 genomes (Bpro_1047, Veis_3641, Aave_2969, Daci_0145, CtesDRAFT_4035, Vapar_0154)
- hisY (Putative histidine ABC transporter, permease protein): 6 of 7 genomes (Bpro_1046, Veis_3642, Aave_2968, Daci_0146, CtesDRAFT_4036, Vapar_0155)
- hisZ (Putative histidine ABC transporter, ATP-binding protein): 6 of 7 genomes (Bpro_1045, Veis_3643, Aave_2967, Daci_0147, CtesDRAFT_4037, Vapar_0156)
- hutH (Histidine ammonia-lyase (EC 4.3.1.3)): 6 of 7 genomes (Bpro_1043, Veis_3645, Aave_2965, Daci_0149, CtesDRAFT_4039, Vapar_0158)
- hutU (Urocanate hydratase (EC 4.2.1.49)): 6 of 7 genomes (Bpro_1042, Veis_3646, Aave_2964, Daci_0150, CtesDRAFT_4042, Vapar_0159)
- hutD (Conserved hypothetical protein related to histidine degradation): 6 of 7 genomes (Bpro_1036, Rfer_4156, Veis_3647, Aave_2962, Daci_0151, Vapar_0163)
- hutF (Formiminoglutamic iminohydrolase (EC 3.5.3.13)): 6 of 7 genomes (Bpro_1034, Rfer_4154, Veis_3649, Aave_2960, Daci_0155, Vapar_0165)
- hutG (N-formylglutamate deformylase (EC 3.5.1.68)): 6 of 7 genomes (Bpro_1166, Rfer_4155, Veis_3650, Aave_2959, Daci_0156, Vapar_0166)
- hutI (Imidazolonepropionase (EC 3.5.2.7)): 5 of 7 genomes (Bpro_1035, Veis_3648, Aave_2961, Daci_0152, Vapar_0164)
- COG1414 (Transcriptional regulator, IclR family): 3 of 7 genomes (Bpro_1041, Rfer_4161, Vapar_0160)
- COG834 (HisJ) (ABC amino acid transporter, periplasmic binding protein): 3 of 7 genomes (Bpro_1040, Rfer_4160, Vapar_0161)
- COG765 (HisM) (ABC amino acid transporter, permease component): 3 of 7 genomes (Bpro_1039, Rfer_4159, Vapar_0162)
- COG1126 (GlnQ) (ABC amino acid transporter, ATPase component): 2 of 7 genomes (Bpro_1038, Rfer_4158)
- COG5285 (Phytanoyl-CoA dioxygenase): 2 of 7 genomes (Bpro_1037, Aave_2963)
- COG2423 (Predicted ornithine cyclodeaminase, mu-crystallin homolog (EC 4.3.1.12)): 1 of 7 genomes (Bpro_1163)
- COG3221 (PhnD) (ABC phosphate/phosphonate transporter, periplasmic binding component): 1 of 7 genomes (Bpro_1162)
- COG3181 (Uncharacterized conserved putative exported protein): 1 of 7 genomes (Bpro_1161)
- COG2855 (Predicted membrane protein): 1 of 7 genomes (Bpro_1159)
- COG1732 (OpuBC) (ABC proline/glycine/betaine transporter, periplasmic binding domain): 1 of 7 genomes (Bpro_1158)
- hutH2 (Histidine ammonia-lyase (EC 4.3.1.3)): 1 of 7 genomes (Bpro_1157)
- COG1174 (OpuBB) (ABC proline/glycine/betaine transporter, permease component): 1 of 7 genomes (Bpro_1156)
- COG1125 (OpuBA) (ABC proline/glycine/betaine transporter, ATPase component): 1 of 7 genomes (Bpro_1154)
- COG277 (GlcD) (FAD linked oxidase domain protein): 1 of 7 genomes (Daci_0153)
- hisC (Histidinol-phosphate aminotransferase): 1 of 7 genomes (Daci_0154)
- hisT (Histidine transport protein (permease)): 1 of 7 genomes (Daci_0094)
- COG1457 (CodB) (Permease, cytosine/purines, uracil, thiamine, allantoin family protein): 1 of 7 genomes (CtesDRAFT_4041)

Regulog: HutC - Comamonadaceae
Biological process: Histidine utilization
Effector: cis-Urocanic acid
Regulator family: GntR/Others
